Possible Caenorhabditis elegans genes, matched automatically to the figure's text: rpm-1, dlk-1, rab-5

Caption: Schematic of the MYCBP2/p38MAPK signaling pathway regulating receptor internalizations. MYCBP2 and its ortholog RPM-1 inhibit the p38 MAPK cascade by targeting MAP3K12 for proteosomal degradation. Activated p38 MAPK prevents the internalization of the TRPV1 at nociceptors of mice, while facilitates at central interneurons of C. elegans the internalization of AMPA receptors.
Paper: Regulation of neuronal functions by the E3-ubiquitinligase protein associated with MYC (MYCBP2). Sabrina Holland, et al. Commun Integr Biol. 2011 Sep-Oct;4(5):513-515. PMC3204116, F1
Pathway figure: Schematic of the MYCBP2/p38MAPK signaling pathway regulating receptor internalizations
